The Enterobacterial Holin (EBHol) Family (TC 1.E.48)
====================================================

Transporter Classification Database family. Class 1: Channels/Pores; subclass 1.E: Holins.

The EBHol family consists of many closely related proteins of 100 - 120 aas with a single C-terminal TMS. They derive from γ-proteobacteria and their phage of the following genusus: Salmonella, Escherichia, Klebsiella and Photorhabdus. None is functionally characterized as of 3/13.